ZDB-PUB-170901-13
GO-CAM causal activity model. Organism: Danio rerio.

Activities:
1. activity of kif3a [PMID 28855254]
   is causally upstream of or within cilium assembly [PMID 28855254]
2. activity of kif3b [PMID 28855254]
   is causally upstream of or within cilium assembly [PMID 28855254]
Other statements:
- cilium assembly
- kif3b
- molecular_function

Gene products: kif3a, kif3b